Raf activation signaling (through RasGRP) ( CD4 T cell receptor signaling (ERK cascade) )
Source: INOH, through Pathway Commons. Organism: Homo sapiens.
Genes (8): ARAF, BRAF, HRAS, KRAS, NRAS, PRKCQ, RAF1, RASGRP1
Small molecules (2): GTP; diglyceride
The pairs below are inferred automatically from reactions and complexes. Any citations are for those, not for the pair itself. Where INOH names a whole class, such as kinases, every member is listed, tested or not.

Binary relations derived from the pathway's reactions:
GTP affects ARAF [PMID 7758431, 11399424, 12461567, 15220003, 15221855, 15541651 and 5 more]; BRAF [PMID 1386920, 7758431, 8073291, 8601312, 9560161, 10976102 and 27 more]; RAF1 [PMID 1386920, 1639773, 1708096, 1990291, 1996324, 7758431 and 48 more].
diglyceride affects HRAS, NRAS [PMID 12461567, 15220003, 15221855, 15541651]; KRAS [PMID 9436858, 11585916, 12461567, 15220003, 15221855, 15541651 and 8 more]; PRKCQ [PMID 13678960, 15221855, 15343367]; RASGRP1 [PMID 15221855, 15343367].
HRAS changes the state of ARAF [PMID 7758431, 11399424, 12461567, 15220003, 15221855, 15541651 and 5 more]; BRAF [PMID 1386920, 7758431, 8073291, 8601312, 9560161, 11278445 and 39 more]; RAF1 [PMID 1386920, 1639773, 1708096, 1990291, 1996324, 7758431 and 49 more].
Each of KRAS, NRAS changes the state of ARAF [PMID 7758431, 11399424, 12461567, 15220003, 15221855, 15541651 and 5 more]; BRAF [PMID 1386920, 7758431, 8073291, 8601312, 9560161, 11278445 and 39 more]; RAF1 [PMID 1386920, 1639773, 1708096, 1990291, 1996324, 7758431 and 45 more].
RASGRP1 changes the state of HRAS [PMID 1371879, 1377053, 1379346, 1569084, 1604323, 1721591 and 141 more]; KRAS [PMID 1371879, 1377053, 1569084, 1604323, 1721591, 1898771 and 117 more]; NRAS [PMID 1371879, 1377053, 1379346, 1569084, 1604323, 1721591 and 122 more].
Found in complexes with one another: PRKCQ, RASGRP1 [PMID 15221855, 15343367].